Pathway figure: Cisd2 preserves the structure and function of MAM during cardiac ageing
Paper: Mitochondria and Calcium Homeostasis: Cisd2 as a Big Player in Cardiac Ageing. Chi-Hsiao Yeh, et al. Int J Mol Sci. 2020 Dec;21(23):9238. PMC7731030, F4

Caption: Cisd2 preserves the structure and function of MAM during cardiac ageing. (A) Four characters of mitochondria-related dysfunction are identified during cardiac ageing: (i) Disruption of integrity of MAM contact sites. Physical proximity and functional interplay between mitochondria and SR are disturbed during cardiac ageing; this is associated with a widened gap distance between ER and mitochondria leading to an abnormal Ca2+signaling and lipid transport. (ii) Dysregulation of energy flexibility. More than 95% of cardiac ATP is produced from the oxidative phosphorylation of mitochondria via electron transfer chain (ETC), which is fueled with energy primarily from β-oxidation of fatty acids (FA) and to a lesser extent from glycolysis of glucose. Defective fatty acid oxidation of mitochondria jeopardizes the energy flexibility of cardiomyocytes. (iii) Ca2+ dyshomeostasis. Elevated cytosolic Ca2+ levels resulted from the defective Ca2+ recruitment of ER and decreased Ca2+ influx capacity of mitochondria as well as impaired cellular Ca2+ extrusions are detectable in aged hearts. (iv) Disturbance of mitophagy accompanied with increased ROS. Decrease in the capacity of lysosomal degradation pathway and mitochondrial biogenesis, as well as decrease in mitophagy are observed in aged hearts. Furthermore, these defects usually associated with increased oxidative stress. (B) Cisd2 activator as a geroprotector to increase Cisd2 and to preserve cardiac function during ageing. Cisd2 is mainly located in the ER, mitochondria, and MAM. The expression level of Cisd2 decreases during cardiac ageing. A high level of Cisd2 achieved by treatment of Cisd2 activators probably can attenuate these abnormalities during cardiac ageing.
